2-[(11R)-hydroxy-(5Z,8Z,12E,14Z)-eicosatetraenoyl]-sn-glycero-3-phosphocholine (cpd37735) in ModelSEED biochemistry

formula C28H50NO8P, charge 0; SMILES CCCCC/C=C\C=C\[C@H](O)C/C=C\C/C=C\CCCC(=O)O[C@H](CO)COP(=O)([O-])OCC[N+](C)(C)C; InChIKey LVIIPAXNGUJAAT-YLLKXINESA-N

Synonyms: (2R)-3-hydroxy-2-{[(5Z,8Z,11R,12E,14Z)-11-hydroxyicosa-5,8,12,14-tetraenoyl]oxy}propyl 2-(trimethylazaniumyl)ethyl phosphate; 2-(11R)-HETE-LPC

ChEBI 137582

Formed in:
- O2 + 2 H+ + Donor-H2 + 2-(5Z,8Z,11Z,14Z)-eicosatetraenoyl-sn-glycero-3-phosphocholine <=> H2O + Sulfur-Acceptors + 2-[(11R)-hydroxy-(5Z,8Z,12E,14Z)-eicosatetraenoyl]-sn-glycero-3-phosphocholine (rxn53545)
Consumed in:
- H2O + 2-[(11R)-hydroxy-(5Z,8Z,12E,14Z)-eicosatetraenoyl]-sn-glycero-3-phosphocholine => H+ + Glycerophosphocholine + 11(R)-HETE (rxn53548)